TCA cycle IV (2-oxoglutarate decarboxylase) (MetaCyc pathway)

11 reactions in ModelSEED biochemistry, ordered through shared intermediates.

1. NAD + L-Malate <=> NADH + Oxaloacetate + H+
  (S)-malate:NAD+ oxidoreductase, rxn00248; EC 1.1.1.299, 1.1.1.37; dG'0 5.6 +/- 1.1 kcal/mol (openTECR)
2. CoA + H+ + Citrate <=> H2O + Acetyl-CoA + Oxaloacetate
  acetyl-CoA:oxaloacetate C-acetyltransferase (thioester-hydrolysing), rxn00256; EC 2.3.3.1, 2.3.3.16, 2.3.3.3, 4.1.3.7; dG'0 8.6 +/- 0.5 kcal/mol (openTECR)
3. CoA + H+ + L-Malate <=> H2O + Acetyl-CoA + Glyoxalate
  acetyl-CoA:glyoxylate C-acetyltransferase (thioester-hydrolysing, carboxymethyl-forming), rxn00330; EC 2.3.3.9, 4.1.3.2; dG'0 8.1 +/- 0.5 kcal/mol (eQuilibrator)
4. D-threo-Isocitric acid <=> Succinate + Glyoxalate
  isocitrate glyoxylate-lyase (succinate-forming), rxn15045; EC 4.1.3.1; dG'0 2.9 +/- 1.0 kcal/mol (openTECR)
5. L-Malate <=> H2O + Fumarate
  (S)-malate hydro-lyase (fumarate-forming), rxn00799; EC 4.2.1.2; dG'0 0.9 +/- 0.1 kcal/mol (openTECR)
6. Citrate <=> H2O + cis-Aconitate
  citrate hydro-lyase (cis-aconitate-forming), rxn00974; EC 4.2.1.3, 4.2.1.4; dG'0 1.8 +/- 0.1 kcal/mol (openTECR)
7. D-threo-Isocitric acid <=> H2O + cis-Aconitate
  isocitrate hydro-lyase (cis-aconitate-forming), rxn15280; EC 4.2.1.3; dG'0 0.4 +/- 0.1 kcal/mol (openTECR)
8. NADP + D-threo-Isocitric acid <=> NADPH + CO2 + 2-Oxoglutarate
  Isocitrate:NADP+ oxidoreductase (decarboxylating), rxn15022; EC 1.1.1.42
9. 2-Oxoglutarate + H+ => CO2 + 4-Oxobutanoate
  2-Oxoglutarate carboxy-lyase, rxn00203; EC 4.1.1.71; dG'0 -4.1 +/- 0.9 kcal/mol (Group contribution)
10. H2O + NADP + 4-Oxobutanoate => NADPH + Succinate + 2 H+
  Succinate-semialdehyde:NADP+ oxidoreductase, rxn00509; EC 1.2.1.16, 1.2.1.79; dG'0 -8.0 +/- 0.7 kcal/mol (eQuilibrator)
11. Succinate + ETR-Quinones <=> Fumarate + ETR-Quinols
  unnamed reaction, rxn41717

Classes: Generation of Precursor Metabolite and Energy

Contained in: TCA cycle

Contains: glyoxylate cycle